Organism: Saccharomyces cerevisiae (strain ATCC 204508 / S288c) (Baker's yeast)

Member: 3-ketoacyl-CoA thiolase, peroxisomal, gene POT1 (YIL160C), UniProt P27796, EC 2.3.1.16
  an acyl-CoA + acetyl-CoA = a 3-oxoacyl-CoA + CoA [RHEA:21564] PMID:7754706
  Location: Peroxisome. Mitochondrion intermembrane space
  Evidence for the pathway: curator inference (PMID:7754706)

Pathway: fatty acid metabolism (lipid metabolism) in Saccharomyces cerevisiae (strain ATCC 204508 / S288c) (Baker's yeast).
